MNXR123474: trans-delta2-cis,cis-delta15,33-C52:3-[acyl-carrier protein] reductase (NADPH, B-specific)

Reaction: NADH + a trans-delta2-cis,cis-delta15,33-C52:3-[acp] + H(+) = a cis,cis-delta15,33-C52:2-[acp] + NAD(+)
Mass and charge balanced.
Compounds:
- NADH (MNXM10; chebi:57945), C21H27N7O14P2, charge -2, SMILES NC(=O)C1=CN([C@@H]2O[C@H](COP(=O)([O-])OP(=O)([O-])OC[C@H]3O[C@@H](N4C=NC5=C4N=CN=C5N)[C@H](O)[C@@H]3O)[C@@H](O)[C@H]2O)C=CC1
- a trans-delta2-cis,cis-delta15,33-C52:3-[acp] (MNXM13110; metacycM:trans-D2-cis-cis-D15-33-C52-3-ACPs), C66H121N3O9PS*2, charge -1, SMILES [*]N[C@@H](COP(=O)([O-])OCC(C)(C)[C@@H](O)C(=O)NCCC(=O)NCCSC(=O)/C=C/CCCCCCCCCCC/C=C\CCCCCCCCCCCCCCCC/C=C\CCCCCCCCCCCCCCCCCC)C([*])=O
- H(+) (MNXM1; mnx:PROTON), H, charge 1, SMILES [H+]
- a cis,cis-delta15,33-C52:2-[acp] (MNXM11029; metacycM:cis-cis-D15-33-C52-2-ACPs), C66H123N3O9PS*2, charge -1, SMILES [*]N[C@@H](COP(=O)([O-])OCC(C)(C)[C@@H](O)C(=O)NCCC(=O)NCCSC(=O)CCCCCCCCCCCCC/C=C\CCCCCCCCCCCCCCCC/C=C\CCCCCCCCCCCCCCCCCC)C([*])=O
- NAD(+) (MNXM8; chebi:57540), C21H26N7O14P2, charge -1, SMILES NC(=O)C1=CC=C[N+]([C@@H]2O[C@H](COP(=O)([O-])OP(=O)([O-])OC[C@H]3O[C@@H](N4C=NC5=C4N=CN=C5N)[C@H](O)[C@@H]3O)[C@@H](O)[C@H]2O)=C1
EC numbers: 1.3.1.10 (enoyl-[acyl-carrier-protein] reductase (NADPH, Si-specific)); 1.3.1.118 (meromycolic acid enoyl-[acyl-carrier-protein] reductase)

The same reaction in each source database:
- MetaCyc RXN1G-1325 (trans-delta2-cis,cis-delta15,33-C52:3-[acyl-carrier protein] reductase (NADPH, B-specific)): a cis,cis-delta15,33-C52:2-[acp] + NAD+ <= a trans-delta2-cis,cis-delta15,33-C52:3-[acp] + NADH + H+
- ModelSEED rxn26557 (trans-delta2-cis,cis-delta15,33-C52:3-[acyl-carrier protein] reductase (NADPH, B-specific); RXN1G-1325.c): NADH + H+ + a trans-delta2-cis,cis-delta15,33-C52:3-[acp] = NAD + a cis,cis-delta15,33-C52:2-[acp]
- ModelSEED rxn38558 (trans-delta2-cis,cis-delta15,33-C52:3-[acyl-carrier protein] reductase (NADPH, B-specific); RXN1G-1325.d): NADH + H+ + a trans-delta2-cis,cis-delta15,33-C52:3-[acp] = NAD + a cis,cis-delta15,33-C52:2-[acp]
